Type: protein
Organism: Homo sapiens

Targets:
- [this protein] up-regulates Apoptosis (phenotype) (indirect). PMID 14585074
- [this protein] up-regulates Cell_death (phenotype) (indirect). PMID 14585074
- [this protein] up-regulates Chromatine_condensation (phenotype) (indirect). PMID 10200555
- [this protein] up-regulates DNA_fragmentation (phenotype) (indirect). PMID 10200555
- [this protein] up-regulates Membrane_blebbing (phenotype) (indirect). PMID 10200555
- [this protein] up-regulates Muscle_atrophy (phenotype) (indirect). PMID 25787076
- [this protein] up-regulates Protein_degradation (phenotype) (indirect). PMID 25787076
- [this protein] is a component of Caspase 3 complex (complex); regulator modified by cleavage:Asp28. PMID 15115390
- [this protein] up-regulates ACIN1 by cleavage. PMID 10490026
- [this protein] up-regulates the activity of BAD by cleavage. PMID 15231831
- [this protein] up-regulates CASP6 by cleavage. PMID 9922454
- [this protein] up-regulates the activity of CASP9 by cleavage at Asp330. PMID 15657060, PMID 14585074
- [this protein] up-regulates the activity of DFFA by cleavage. PMID 9108473
- [this protein] up-regulates DFFB by cleavage. PMID 9108473
- [this protein] up-regulates GAS2 by cleavage at Asp278. PMID 10564664
- [this protein] up-regulates the activity of GORASP1 by cleavage at Asp390. PMID 17761173
- [this protein] up-regulates the activity of GRIPAP1 by cleavage. PMID 17761173
- [this protein] stabilizes NFKBIA by cleavage. PMID 9367996
- [this protein] up-regulates the activity of PSEN1 by cleavage at Asp345. PMID 10069390
- [this protein] up-regulates the activity of PSEN2 by cleavage at Asp329, Asp326. PMID 10069390
- [this protein] up-regulates ROCK1 by cleavage. PMID 11283607
- [this protein] up-regulates the activity of STK4 by cleavage at Asp326, Asp349. PMID 11517310
- [this protein] down-regulates the activity of AKT (protein family) by cleavage. PMID 10579725
- [this protein] down-regulates the activity of AKT1 by cleavage. PMID 10579725
- [this protein] destabilizes BRCA1 by cleavage at Asp1155. PMID 12149654
- [this protein] destabilizes GORASP1 by cleavage at Asp372, Asp390, Asp317. PMID 11815631
- [this protein] down-regulates GSN by cleavage. PMID 9323209
- [this protein] down-regulates the activity of GSN by cleavage at Asp403. PMID 9671712
- [this protein] down-regulates IKBKB by cleavage at Asp242, Asp373, Asp78, Asp546. PMID 11741536
- [this protein] down-regulates the activity of KDM4C by cleavage. PMID 29207681
- [this protein] destabilizes MYL3 by cleavage at Glu135. PMID 12186978
- [this protein] down-regulates the activity of PARP1 by cleavage. PMID 11907276
- [this protein] down-regulates PSIP1 by cleavage. PMID 18708362
- [this protein] down-regulates PTCH1 by cleavage at Asp1405. PMID 23074268
- [this protein] down-regulates the activity of PTCH1 by cleavage at Asp1405. PMID 12907805
- [this protein] destabilizes RAD51 by cleavage. PMID 11684015
- [this protein] down-regulates SPTAN1 by cleavage. PMID 9624143

Regulator: CASP3
Identifier: P42574
Protein name: Caspase-3